# Anistreplase (USAN/INN)
KEGG drug D02947
Also called: Eminase (TN)

## Efficacy
* Fibrinolytic, Tissue plasminogen activator (t-PA)

## Interactions
* Drug interaction

## Class
* Blood modifier agent
* DG01950  Antithrombotic agent
* DG01707  Fibrinolytic
* DG01664  Tissue plasminogen activator (t-PA)

## Classification
* Anatomical Therapeutic Chemical (ATC) classification > B BLOOD AND BLOOD FORMING ORGANS > B01 ANTITHROMBOTIC AGENTS > B01A ANTITHROMBOTIC AGENTS > B01AD Enzymes > B01AD03 Anistreplase
* Drug groups > Blood modifier agent > DG01950  Antithrombotic agent > DG01707  Fibrinolytic > DG01664  Tissue plasminogen activator (t-PA)

## Comment
* recombinant tissue plasminogen activator (rt-PA) [EC:3.4.21.68]
* ATC code: B01AD03

## Cross-references
* CAS: 81669-57-0
* PubChem: 17397104
